CRTC3 (Homo sapiens): relations recorded in PhosphoSitePlus

CRTC3 has its phosphorylation controlled by MAPK1 [PMID 18669648, 19648646, 20068231, 20363803, 21712546, 22115753 and 11 more]; MAPK3 [PMID 18669648, 19648646, 20068231, 20363803, 21712546, 22115753 and 11 more].